microRNA: hsa-miR-4325
Species: Homo sapiens
Database: miRTarBase
Content: experimentally tested microRNA to target interactions; genes are those of the organism named

Weak evidence from HITS-CLIP, PMID 19536157 (4):
- HNRNPA3 (heterogeneous nuclear ribonucleoprotein A3)
- SHE (Src homology 2 domain containing E)
- TADA3 (transcriptional adaptor 3)
- PER2 (period circadian regulator 2)

Weak evidence from HITS-CLIP, PMID 23313552 (8):
AGMAT, CLPX, DAND5, LAX1, NARF, PDE4D, PLXNA3, SOS1

Weak evidence from HITS-CLIP, PMID 23706177 (3):
PRXL2C, EIF4EBP1, RBM28

Weak evidence from HITS-CLIP, PMID 23824327 (10):
CLOCK DBF4 FASLG GTF2H1 HYCC2 JAZF1 LZTR1 MBOAT1 PRICKLE1 TNIP3

Weak evidence from HITS-CLIP, PMID 27418678 (1):
- TIGD5 (tigger transposable element derived 5)

Weak evidence from HITS-CLIP, PMID 28735896 (3):
- RGS16 (regulator of G protein signaling 16)
- UQCRFS1 (ubiquinol-cytochrome c reductase, Rieske iron-sulfur polypeptide 1)
- ZSWIM5 (zinc finger SWIM-type containing 5)

Weak evidence from PAR-CLIP, PMID 20371350 (7):
TEF, DLC1, RNF44, ZNF256, BMAL2, ZNF277, RNF4

Weak evidence from PAR-CLIP, PMID 21572407 (28):
AEN, AGBL5, CDK5R1, CNNM4, GATA6, GPC4, GTF2E2, KIF5B, KLHDC10, KLHL27, LETM1, MAP2K4, MRO, NPY4R, PDZD8, PIP5K1C, PLCB1, PPP1R37, RB1, SLAIN2, TOR4A, UNKL, ZFYVE21, ZNF417, ZNF460,
ZNF695, ZNF75A, ZNF84

Weak evidence from PAR-CLIP, PMID 22012620 (11):
ATXN7L1 CNBP FNBP1L GALNT3 MAPK8 PTAR1 SMU1 SOD2 TRIM71 YIPF6 ZBTB5

Weak evidence from PAR-CLIP, PMID 22100165 (5):
- GOLGA6L10 (golgin A6 family like 10)
- GOLGA6L4 (golgin A6 family like 4)
- GOLGA8H (golgin A8 family member H)
- GOLGA8J (golgin A8 family member J)
- GOLGA8M (golgin A8 family member M)

Weak evidence from PAR-CLIP, PMID 23446348 (13):
ALDH9A1, AP2B1, C1orf35, CNIH1, CNOT2, DDX3X, IRGQ, PARD6B, PCMTD1, PRIM1, ZFP62, ZNF264, ZNF394

Weak evidence from PAR-CLIP, PMID 23592263 (15):
HBP1, TAF8, ARID4B, NUDT3, RO60, ZNRF3, CYP2C19, ANKH, ZC3HAV1L, MCOLN2, NR2F2, HMGB2, CDC5L, INSIG1, NLRP9

Weak evidence from PAR-CLIP, PMID 24398324 (3):
- IFITM3 (interferon induced transmembrane protein 3)
- SLC12A5 (solute carrier family 12 member 5)
- ZNF703 (zinc finger protein 703)

Weak evidence from PAR-CLIP, PMID 26701625 (16):
ZNF317, CD180, F11R, ZNF175, CYTH2, ITGB8, ZNF850, CAPZB, AMD1, CHST1, BPTF, TSPAN31, RAD51, CCNB1, TIRAP, CD226

Weak evidence from PAR-CLIP, PMID 27292025 (27):
- APOBEC3F (apolipoprotein B mRNA editing enzyme catalytic subunit 3F)
- C1GALT1C1 (C1GALT1 specific chaperone 1)
- CARD6 (caspase recruitment domain family member 6)
- DENND2C (DENN domain containing 2C)
- FBXW2 (F-box and WD repeat domain containing 2)
- FLCN (folliculin)
- GCNT3 (glucosaminyl (N-acetyl) transferase 3, mucin type)
- GGCX (gamma-glutamyl carboxylase)
- LRPAP1 (LDL receptor related protein associated protein 1)
- MICAL2 (microtubule associated monooxygenase, calponin and LIM domain containing 2)
- NCAPG2 (non-SMC condensin II complex subunit G2)
- PCBD2 (pterin-4 alpha-carbinolamine dehydratase 2)
- PGPEP1 (pyroglutamyl-peptidase I)
- RBMS2 (RNA binding motif single stranded interacting protein 2)
- RPL23 (ribosomal protein L23)
- RPL24 (ribosomal protein L24)
- SASH1 (SAM and SH3 domain containing 1)
- SPATS2L (spermatogenesis associated serine rich 2 like)
- STAT2 (signal transducer and activator of transcription 2)
- TATDN3 (TatD DNase domain containing 3)
- TMEM33 (transmembrane protein 33)
- TMEM44 (transmembrane protein 44)
- VHLL (VHL like)
- YWHAB (tyrosine 3-monooxygenase/tryptophan 5-monooxygenase activation protein beta)
- ZDHHC24 (zDHHC palmitoyltransferase 24)
- ZNF157 (zinc finger protein 157)
- ZNF556 (zinc finger protein 556)
